geraniol (part 1 of 2)
Homo sapiens, Comparative Toxicogenomics Database, MeSH C007836

Geraniol results in increased expression of mRNA:
- ACVR1, AFF4, AP5Z1, APBB2, ATF3, ATF6, BAZ2B, BBX, BCL6, BMAL1, BMP6, CBFA2T2, CEBPB, CEBPG, CREB3, CREB3L2, DDIT3, DMTF1, DNAJC1, ELF1, ELK4, ERC1, ETS2, FOS, FOSL2, FOXJ3, FOXO4, FST, GATAD1, GTF2B, GTF2H1, GTF2IRD1, GTF3C1, HBP1, HIVEP1, HMBOX1, HMGXB3, HOXA5, HOXC6, ID1, ID3, IRF1, IRF6, IRF7, IRF9, JARID2, JMJD1C, JUN, JUNB, JUND, KLF11, KLF13, KLF3, KLF4, KLF5, KLF6, KLF7, KRABD4, LZTFL1, LZTR1, MAFF, MAFG, MEF2A, MEN1, MNT, MXD1, MXD4, MXI1, MYO6, NCOR1, NFAT5, NFE2L1, NFE2L2, NFIL3, NR1D1, NR1D2, NR3C1, NR4A2, PHF1, PHF21A, PHTF1, PLAGL1, PRDM4, RCAN1, RCOR3, RFX5, RNF19A, SATB1, SIM2, SIRT1, SMAD7, SMARCAL1, SP100, SP140L, SQSTM1, STAT1, STAT2, STAT6, SUPT5H, TCEAL1, TCF12, TCF25, TFAP2A, TGIF1, TLE1, TP53, TRAK1, TRIM29, TRPS1, TSC22D3, TULP3, TULP4, XBP1, ZBTB1, ZBTB10, ZBTB20, ZHX2, ZMIZ1, ZMYM4, ZMYND11, ZNF134, ZNF165, ZNF189, ZNF195, ZNF211, ZNF224, ZNF23, ZNF263, ZNF264, ZNF274, ZNF281, ZNF304, ZNF329, ZNF334, ZNF354A, ZNF394, ZNF410, ZNF44, ZNF467, ZNF468, ZNF557, ZNF571, ZNF589, ZNF606, ZNF611, ZNF75D, ZNF768, ZNF84, ZSCAN16, ZSCAN18 (PMID 27683099)
- ZSCAN31, ZSCAN5A, ZZZ3 (PMID 27683099)
- AKR1C1, FABP4, IL1R2, MMP3, SERPINB3 (PMID 30806763)
- BAX, CASP3, CASP8, CASP9 (PMID 30506710)
- CXCL8, HMOX1, IL7R (PMID 20713136)
- SREBF2 (PMID 23668785)

Geraniol results in decreased expression of mRNA:
- ACTL6A, AHCTF1, APPL1, BAZ1B, BCL11A, BCLAF1, BIRC5, BRCA1, BRCA2, BTF3, BUB1, BUB1B, CBFB, CCNA2, CDC20, CDC25A, CDC25C, CDC45, CDC7, CDK2, CDKN2C, CDKN3, CDT1, CENPE, CENPF, CHEK1, CIT, CNBP, DBF4, DEK, DR1, DTYMK, E2F1, E2F8, EHF, ELAVL2, ESPL1, ETV1, EWSR1, EZH2, FANCG, FBXO5, FOSL1, FOXA2, FOXM1, FUBP1, GBX2, GMNN, GTF3A, HLF, HMG20B, HMGB2, HMGB3, HMGXB4, HNRNPAB, HOXB13, HSPA2, ILF2, KHDRBS1, KIF11, KIF15, KIF22, KIF23, KIF2C, KNTC1, MAD2L1, MCM2, MKI67, MYB, MYBL1, MYBL2, NASP, NCAPH, NDP, NEK2, NFYB, NPM1, NR2F1, NSD2, NUSAP1, PA2G4, PBX1, PHB1, PKMYT1, PLK1, POLA1, POLE, POLR1G, PPARG, PRC1, PRDX3, PTTG1, PWP1, RACGAP1, RAD51, RAD54B, RAD54L, RUVBL1, RUVBL2, SKP2, SLC2A4RG, SMAD3, SMAD6, SMARCA2, SMC4, SOX9, STMN1, SUB1, SUPT16H, TARDBP, TCF4, TCF7L2, TERF1, TFCP2, TFDP1, TIMELESS, TPX2, TRAIP, TTK, UBE2C, UBE2N, UBP1, ZBTB11, ZNF207, ZNF248, ZNF331 (PMID 27683099)
- TK1, TYMS (PMID 15374632)
- BCL2 (PMID 30506710)

Geraniol results in increased expression of protein:
- CASP3, CASP8, CASP9 (PMID 30506710)
- BAX, BNIP3 (PMID 21371438)
- CDKN1A, CDKN1B (PMID 17138864)
- BAK1 (PMID 12530055)
- CD86 (PMID 30806763)
- IL10 (PMID 24934659)
- IL1A (PMID 19878710)

Geraniol results in decreased expression of protein:
- BCL2, BCL2L2, CDK1 (PMID 21371438)
- CCND1, CDK2, CDK4 (PMID 15450939)
- CCNA2, CCNB1 (PMID 17138864)
- E2F8 (PMID 27683099)
- HMGCR (PMID 23668785)
- LIF (PMID 19878710)

Geraniol results in decreased activity of protein:
- CAT (PMID 32119866)
- FADS1 (PMID 16462894)
- HMGCR (PMID 12477733)
- HTR3A (PMID 26456648)
- MTOR (PMID 22200837)
- ODC1 (PMID 11408542)

Geraniol results in increased secretion of protein:
- CCL4, CXCL8, IL16 (PMID 30806763)
- GCG (PMID 29070885)

Geraniol results in increased activity of protein:
- PPARA, PPARG (PMID 21597168)
- CASP3 (PMID 21371438)

Geraniol binds to protein:
- ESR1, ESR2 (PMID 12495555)

Geraniol results in decreased phosphorylation of protein:
- MAPK1, MAPK3 (PMID 12388655)

Geraniol affects the expression of mRNA:
- HMGCR (PMID 23668785)

Interactions in context:
- geraniol inhibits the reaction [Rotenone results in increased expression of ATF4 protein] (PMID 30141137)
- geraniol inhibits the reaction [Rotenone results in increased expression of ATF6 protein] (PMID 30141137)
- geraniol inhibits the reaction [Rotenone results in decreased expression of ATG12 protein] (PMID 30141137)
- geraniol inhibits the reaction [Rotenone results in decreased expression of ATG5 protein] (PMID 30141137)
- geraniol inhibits the reaction [Rotenone results in decreased expression of ATG7 protein] (PMID 30141137)
- geraniol promotes the reaction [CDKN1A protein binds to and results in decreased activity of CDK2 protein] (PMID 17138864)
- geraniol promotes the reaction [CDKN1B protein binds to and results in decreased activity of CDK2 protein] (PMID 17138864)
- CDKN1A protein results in increased susceptibility to geraniol (PMID 17138864)
- CDKN1B protein results in increased susceptibility to geraniol (PMID 17138864)
- CNGA2 mRNA promotes the reaction [geraniol results in increased secretion of GCG protein] (PMID 29070885)
- geraniol inhibits the reaction [Palmitic Acid results in increased expression of CYBB protein] (PMID 27107694)
- [CYP1A1 protein co-treated with CYP1B1 protein co-treated with CYP2B6 protein co-treated with CYP2E1 protein co-treated with CYP3A5 protein] results in increased metabolism of geraniol (PMID 18824010)
- [[CYP1A1 protein co-treated with CYP1B1 protein co-treated with CYP2B6 protein co-treated with CYP2E1 protein co-treated with CYP3A5 protein] results in increased metabolism of geraniol] which results in increased chemical synthesis of citral (PMID 18824010)
- [[CYP1A1 protein co-treated with CYP1B1 protein co-treated with CYP2B6 protein co-treated with CYP2E1 protein co-treated with CYP3A5 protein] results in increased metabolism of geraniol] which results in increased chemical synthesis of citral metabolite (PMID 18824010)
- [[CYP1A1 protein co-treated with CYP1B1 protein co-treated with CYP2B6 protein co-treated with CYP2E1 protein co-treated with CYP3A5 protein] results in increased metabolism of geraniol] which results in increased chemical synthesis of geraniol metabolite (PMID 18824010)
- CYP1A1 protein results in increased metabolism of geraniol (PMID 18824010)
- [CYP1A1 protein results in increased metabolism of geraniol] which results in increased chemical synthesis of citral (PMID 18824010)
- [CYP1A1 protein results in increased metabolism of geraniol] which results in increased chemical synthesis of geraniol metabolite (PMID 18824010)
- CYP2B6 protein results in increased metabolism of geraniol (PMID 18824010)
- [CYP2B6 protein results in increased metabolism of geraniol] which results in increased chemical synthesis of citral (PMID 18824010)
- geraniol inhibits the reaction [CYP2B6 protein results in increased hydrolysis of Bupropion] (PMID 18611395)
- CYP3A5 protein results in increased metabolism of geraniol (PMID 18824010)
- [CYP3A5 protein results in increased metabolism of geraniol] which results in increased chemical synthesis of citral (PMID 18824010)
- [CYP3A5 protein results in increased metabolism of geraniol] which results in increased chemical synthesis of geraniol metabolite (PMID 18824010)
- geraniol inhibits the reaction [Rotenone results in increased expression of DDIT3 protein] (PMID 30141137)
- geraniol inhibits the reaction [Rotenone results in increased expression of EIF2AK3 protein] (PMID 30141137)
- geraniol inhibits the reaction [Rotenone results in increased expression of EIF2S1 protein] (PMID 30141137)
- geraniol inhibits the reaction [Rotenone results in increased expression of ERN1 protein] (PMID 30141137)
- geraniol inhibits the reaction [Estradiol binds to ESR1 protein] (PMID 12495555)
- geraniol inhibits the reaction [Estradiol binds to ESR2 protein] (PMID 12495555)
- [geraniol results in decreased activity of FADS1 protein] which results in decreased chemical synthesis of Arachidonic Acid (PMID 16462894)
- [geraniol results in decreased activity of FADS1 protein] which results in decreased metabolism of 8,11,14-Eicosatrienoic Acid (PMID 16462894)
- 9-(tetrahydro-2-furyl)-adenine inhibits the reaction [geraniol results in increased secretion of GCG protein] (PMID 29070885)
- GNAL mRNA promotes the reaction [geraniol results in increased secretion of GCG protein] (PMID 29070885)
- OR1A1 mRNA promotes the reaction [geraniol results in increased secretion of GCG protein] (PMID 29070885)
- OR1G1 mRNA promotes the reaction [geraniol results in increased secretion of GCG protein] (PMID 29070885)
- GNA15 protein results in increased susceptibility to geraniol (PMID 15598656)
- [GNA15 protein results in increased susceptibility to geraniol] which results in increased activity of OR1A1B protein (PMID 15598656)
- GNAL protein results in increased susceptibility to geraniol (PMID 15598656)
- [GNAL protein results in increased susceptibility to geraniol] which results in increased activity of OR1A1B protein (PMID 15598656)
- geraniol inhibits the reaction [Palmitic Acid results in increased expression of ICAM1 protein] (PMID 27107694)
- geraniol inhibits the reaction [[MVK gene mutant form results in increased susceptibility to Lipopolysaccharides] which results in increased expression of IL1B protein] (PMID 20304105)
- geraniol inhibits the reaction [[Tetradecanoylphorbol Acetate co-treated with Calcimycin] results in increased expression of and results in increased secretion of IL1B protein] (PMID 30254419)
- geraniol inhibits the reaction [[Tetradecanoylphorbol Acetate co-treated with Calcimycin] results in increased expression of IL1B mRNA] (PMID 30254419)
- geraniol inhibits the reaction [[Tetradecanoylphorbol Acetate co-treated with Calcimycin] results in increased expression of and results in increased secretion of IL6 protein] (PMID 30254419)
- geraniol inhibits the reaction [[Tetradecanoylphorbol Acetate co-treated with Calcimycin] results in increased expression of IL6 mRNA] (PMID 30254419)
- geraniol inhibits the reaction [Rotenone results in increased phosphorylation of MTOR protein] (PMID 30141137)
- geraniol inhibits the reaction [MVK gene mutant form results in increased susceptibility to Lipopolysaccharides] (PMID 20304105)
- geraniol inhibits the reaction [Palmitic Acid results in increased expression of NOX1 protein] (PMID 27107694)
- geraniol inhibits the reaction [Rotenone results in increased expression of PRKAA1 protein] (PMID 30141137)
- geraniol inhibits the reaction [Lipopolysaccharides results in increased expression of PTGS2 mRNA] (PMID 21597168)
- geraniol inhibits the reaction [Rotenone results in increased expression of SNCA protein] (PMID 30141137)
- geraniol inhibits the reaction [SNCA protein results in decreased abundance of Dopamine] (PMID 27026137)
- geraniol inhibits the reaction [SNCA protein results in decreased abundance of Glutathione] (PMID 27026137)
- geraniol inhibits the reaction [SNCA protein results in increased abundance of Thiobarbituric Acid Reactive Substances] (PMID 27026137)
- geraniol inhibits the reaction [Rotenone results in decreased activity of SOD1 protein] (PMID 30141137)
- geraniol inhibits the reaction [Rotenone results in decreased activity of SOD2 protein] (PMID 30141137)
- geraniol inhibits the reaction [Rotenone results in decreased expression of SQSTM1 protein] (PMID 30141137)
- Fluorouracil promotes the reaction [geraniol results in decreased expression of TK1 mRNA] (PMID 15374632)
- geraniol inhibits the reaction [[Tetradecanoylphorbol Acetate co-treated with Calcimycin] results in increased expression of and results in increased secretion of TNF protein] (PMID 30254419)
- geraniol inhibits the reaction [[Tetradecanoylphorbol Acetate co-treated with Calcimycin] results in increased expression of TNF mRNA] (PMID 30254419)
- geraniol binds to and results in increased activity of TRPV1 protein (PMID 20686244)
- Fluorouracil promotes the reaction [geraniol results in decreased expression of TYMS mRNA] (PMID 15374632)
- geraniol inhibits the reaction [Palmitic Acid results in increased expression of VCAM1 protein] (PMID 27107694)

Effects on cell and tissue processes:
- geraniol affects acetate metabolic process, in Hep G2 Cells (PMID 16462894, 23668785)
- [geraniol affects acetate metabolic process] which affects the chemical synthesis of Oxysterols, in Hep G2 Cells (PMID 23668785)
- [geraniol affects acetate metabolic process] which results in decreased chemical synthesis of Cholesterol, in Hep G2 Cells (PMID 23668785)
- [geraniol affects acetate metabolic process] which results in decreased chemical synthesis of Lanosterol, in Hep G2 Cells (PMID 23668785)
- [geraniol affects acetate metabolic process] which results in increased chemical synthesis of Squalene, in Hep G2 Cells (PMID 23668785)
- [geraniol affects acetate metabolic process] which results in increased negative regulation of cholesterol biosynthetic process, in Hep G2 Cells (PMID 16462894)
- [[geraniol affects acetate metabolic process] which results in increased negative regulation of cholesterol biosynthetic process] which results in increased abundance of Lanosterol, in Hep G2 Cells (PMID 16462894)
- [[geraniol affects acetate metabolic process] which results in increased negative regulation of cholesterol biosynthetic process] which results in increased abundance of Squalene, in Hep G2 Cells (PMID 16462894)
- geraniol results in decreased activation of protein kinase C activity, in Caco-2 Cells (PMID 12388655)
- [geraniol results in increased negative regulation of hydrolase activity] which results in decreased aminopeptidase activity, in Caco-2 Cells (PMID 11961066)
- [geraniol results in increased positive regulation of protein serine/threonine kinase activity] which results in increased AMP-activated protein kinase activity, in PC-3 Cells (PMID 22200837)
- geraniol inhibits the reaction [Rotenone results in increased ATP metabolic process], in Neural Stem Cells, Cell Line, Tumor (PMID 30141137)
- geraniol inhibits the reaction [[Rotenone results in increased ATP metabolic process] which results in decreased abundance of Adenosine Triphosphate], in Neural Stem Cells, Cell Line, Tumor (PMID 30141137)
- geraniol results in decreased brush border assembly, in Caco-2 Cells (PMID 11961066)
- geraniol inhibits the reaction [Rotenone results in decreased cell redox homeostasis], in Neural Stem Cells, Cell Line, Tumor (PMID 30141137)
- geraniol results in increased cellular response to xenobiotic stimulus, in Skin, Cells, Cultured (PMID 33301901)
- [geraniol results in increased cellular response to xenobiotic stimulus] which results in increased regulation of DNA-templated transcription, in Skin, Cells, Cultured (PMID 33301901)
- [geraniol co-treated with Simvastatin] affects cholesterol metabolic process, in Hep G2 Cells (PMID 21735455)
- [[geraniol co-treated with Simvastatin] affects cholesterol metabolic process] which results in decreased abundance of Cholesterol, in Hep G2 Cells (PMID 21735455)
- geraniol affects choline metabolic process, in Hep G2 Cells (PMID 23668785)
- [geraniol affects choline metabolic process] which results in decreased chemical synthesis of Phosphatidylcholines, in Hep G2 Cells (PMID 23668785)
- [geraniol affects choline metabolic process] which results in increased chemical synthesis of Phosphorylcholine, in Hep G2 Cells (PMID 23668785)
- geraniol inhibits the reaction [Rotenone results in increased glutathione metabolic process], in Neural Stem Cells, Cell Line, Tumor (PMID 30141137)
- geraniol inhibits the reaction [[Rotenone results in increased glutathione metabolic process] which results in decreased abundance of Glutathione], in Neural Stem Cells, Cell Line, Tumor (PMID 30141137)
- geraniol inhibits the reaction [[SNCA protein results in increased positive regulation of transferase activity] which results in increased glutathione transferase activity], in Head (PMID 27026137)
- geraniol results in decreased intestinal epithelial cell differentiation, in Caco-2 Cells (PMID 11961066)
- [geraniol results in increased negative regulation of hydrolase activity] which results in decreased lactase activity, in Caco-2 Cells (PMID 11961066)
- geraniol results in increased lactate biosynthetic process, in Hep G2 Cells (PMID 32119866)
- geraniol results in decreased leucine catabolic process, in Foot, Skin (PMID 16699586)
- [geraniol results in decreased leucine catabolic process] which results in decreased chemical synthesis of isovaleric acid, in Foot, Skin (PMID 16699586)
- geraniol inhibits the reaction [Rotenone results in increased lipid oxidation], in Neural Stem Cells, Cell Line, Tumor (PMID 30141137)
- geraniol inhibits the reaction [[Rotenone results in increased lipid oxidation] which results in increased abundance of Thiobarbituric Acid Reactive Substances], in Neural Stem Cells, Cell Line, Tumor (PMID 30141137)
- geraniol results in increased lipid oxidation, in A549 Cells (PMID 32119866)
- geraniol results in increased lipid oxidation, in Hep G2 Cells (PMID 32119866)
- [geraniol results in increased lipid oxidation] which results in increased abundance of Thiobarbituric Acid Reactive Substances, in A549 Cells (PMID 32119866)
- [geraniol results in increased lipid oxidation] which results in increased abundance of Thiobarbituric Acid Reactive Substances, in Hep G2 Cells (PMID 32119866)
- geraniol results in increased negative regulation of alkaline phosphatase activity, in Caco-2 Cells (PMID 11961066)
- geraniol inhibits the reaction [Rotenone results in increased negative regulation of cell population proliferation], in Neural Stem Cells, Cell Line, Tumor (PMID 30141137)
- geraniol promotes the reaction [Fluorouracil results in increased negative regulation of cell population proliferation], in Colon, Cell Line, Tumor (PMID 11961066)
- geraniol promotes the reaction [Gemcitabine results in increased negative regulation of cell population proliferation], in Pancreas, Cell Line, Tumor (PMID 23801065)
- geraniol promotes the reaction [Simvastatin results in increased negative regulation of cell population proliferation], in Hep G2 Cells (PMID 21735455)
